A KEGG ortholog group

Reactions catalysed
* Ubiquinone + NADH + H+ + 4 H+ <=> Ubiquinol + NAD+ + 4 H+ (R11945)
* Ubiquinol + Acceptor <=> Ubiquinone + Reduced acceptor (R02166)

Pathways
* Oxidative phosphorylation (map00190)
* Metabolic pathways (map01100)

Modules
* NADH:quinone oxidoreductase, prokaryotes (M00144)

Functional classification
* Enzymes > 7. Translocases > 7.1  Catalysing the translocation of protons > 7.1.1  Linked to oxidoreductase reactions > 7.1.1.2  NADH:ubiquinone reductase (H+-translocating)

Name of this ortholog: NADH-quinone oxidoreductase subunit G
KEGG ortholog K00336
Symbol: nuoG
EC: 7.1.1.2

Genes in model organisms
* Escherichia coli K-12 MG1655: nuoG
* Mycobacterium tuberculosis H37Rv: nuoG
* Pseudomonas aeruginosa PAO1: nuoG

Cross-references
* COG: COG1034
* GO: 0008137
* TC: 3.D.1

References
* Bongaerts J et al. Transcriptional regulation of the proton translocating NADH dehydrogenase genes (nuoA-N) of Escherichia coli by electron acceptors, electron donors and gene regulators. Mol Microbiol 16:521-34 (1995) PMID:7565112
* Weidner U et al. The gene locus of the proton-translocating NADH: ubiquinone oxidoreductase in Escherichia coli. Organization of the 14 genes and relationship between the derived proteins and subunits of mitochondrial complex I. J Mol Biol 233:109-22 (1993) PMID:7690854
